INMT (indolethylamine N-methyltransferase)
Signalling relations curated in SPIKE. Organism: Homo sapiens.

- Interacts with: KLHL8 (IP) [PMID 16713569]